Organism: Mus musculus

Receptors in cell-cell communication lists:
- Pld1 (Phospholipase D1): listed by CellTalkDB, LIANA mouse consensus; PMID 30944160
- Smap1 (Stromal membrane-associated protein 1): listed by LIANA mouse consensus

Ligand: Arf6
Protein name: ADP-ribosylation factor 6